Adam10 (MGI:MGI:109548)
GO-CAM causal activity model. Organism: Mus musculus.

Annotated activities:
- Adam10 has endopeptidase activity; input Dll1 [PMID 12794186]
- Adam10 acts causally upstream of or within protein processing [PMID 20383322]
- Adam10 acts causally upstream of or within membrane protein ectodomain proteolysis [GO_REF:0000008]
- Adam10 has protein binding; input Dlg1 [PMID 17301176]
Other statements:
- Adam10 (located in cell surface) [PMID 28032533]
- Adam10 (located in postsynaptic density (part of CNS neuron (sensu Vertebrata); part of hippocampus)) [PMID 17301176]